Thermodynamics of the reactions of 2-dehydro-3-deoxy-6-phosphogalactonate aldolase (EC 4.1.2.21), NIST TECRDB

2-dehydro-3-deoxy-D-galactonate 6-phosphate(aq) = pyruvate(aq) + D-glyceraldehyde 3-phosphate(aq)
  Doudoroff M.; Shuster C.W.; Bacteriol. Proc. p. 44 (1962). Method: spectrophotometry.
  - K' 0.0037, T 298.15 K, pH 6.8, rating C